A microbial biotransformation rule
cyclic Imine -> Ketone + Amine
Aerobic Likelihood: Likely
EAWAG-BBD Reaction(s):
- trans-4-Amino-6-carboxy-2-oxo-hexa-3,5-dienoate (N\C(\C=C\C([O-])=O)=C\C(=O)C([O-])=O) + H2O => Fumarylpyruvate (O\C(\C=C\C([O-])=O)=C\C(=O)C([O-])=O) + NH3; catalysed by trans-ACOHDA hydrolase (EC 3.5.99.-); reference: Stolz A, Knackmuss HJ. J Gen Microbiol (1993) 139(5): 1019-25.
- 1-Aminocyclopropane-1-carboxylate (NC1(CC1)C([O-])=O) + H2O => 2-Oxobutanoate (CCC(=O)C([O-])=O) + NH3; catalysed by 1-aminocyclopropane-1-carboxylate deaminase (EC 3.5.99.7); rule bt0306: Cyclopropanecarboxylate derivative to Crotonate derivative; reference: Walsh C, Pascal RA Jr, Johnston M, Raines R, Dikshit D, Krantz A, Honma M. Biochemistry (1981) 20(26): 7509-19.
- 7-Chloro-5-phenyl-3H-1,4-benzodiazepin-2-one (Clc1ccc2NC(=O)CN=C(c3ccccc3)c2c1) + H2O => 2-Amino-N-(2-benzoyl-4-chlorophenyl)acetamide (NCC(=O)Nc1ccc(Cl)cc1C(=O)c1ccccc1); catalysed by 7-chloro-5-phenyl-3H-1,4-benzodiazepin-2-one cyclohydrolase (EC 3.5.-.-); reference: Ambrus G, Albrecht K, Horvath G. Acta Microbiol Acad Sci Hung (1975) 22(2): 145-52.
- Diazepam (CN1c2ccc(Cl)cc2C(=NCC1=O)c1ccccc1) + H2O => 2-Amino-N-(2-benzoyl-4-chlorophenyl)-N-methylacetamide (CN(C(=O)CN)c1ccc(Cl)cc1C(=O)c1ccccc1); catalysed by diazepam cyclohydrolase (EC 3.5.-.-); reference: Ambrus G, Albrecht K, Horvath G. Acta Microbiol Acad Sci Hung (1975) 22(2): 145-52.
- 3-Formiminopyruvate ([O-]C(=O)C(=O)CC=N) + H2O => 3-Formylpyruvate ([O-]C(=O)C(=O)CC=O) + NH3; catalysed by 3-formiminopyruvate hydrolase (EC 3.5.99.-); reference: Watson GK, Houghton C, Cain RB. Biochem J (1974) 140(2): 277-92.
- 5-Oxo-4,5-dihydropyrrole-2-carboxylate ([O-]C(=O)C1=CCC(=O)N1) + H2O + H2O => 2-Oxoglutarate ([O-]C(=O)CCC(=O)C([O-])=O) + NH3; catalysed by 5-oxo-4,5-dihydropyrrole-2-carboxylate amidase (EC 3.5.2.-); via [2-Amino-4-carboxybut-2-enate]; rule bt0067: secondary Amide to Carboxylate + primary Amine; reference: Hormann, K., & Andreesen, J. A. (1991). A flavin-dependent oxygenase reaction initiates the degradation of pyrrole-2-carboxylate in Arthrobacter strain Py1 (DSM 6386). Archives of Microbiology, 157, 43-48.
Comments:
This rule acts on all primary and cyclic imine groups not part of an aromatic system. Excludes thioamide S,S-oxide substrates.
Similarities:
bt0146: Diazene --> RNH2 + R'NH2
bt0350: Formamidine --> Amide + Methyl or Amine derivative

Rule bt0391: primary Imine -> Aldehyde.